MNXR170898: reaction in the MetaNetX namespace

Reaction: a guanosine in RNA + lactate = an N(2)-(1-hydroxy-2-oxopropyl)-guanosine in RNA + H2O
Not balanced or not checked.
Compounds:
- a guanosine in RNA (MNXM1090981; rheaG:14855)
- lactate (MNXM733758; chebi:24996), C3H5O3, charge -1, SMILES CC(O)C(=O)[O-]
- an N(2)-(1-hydroxy-2-oxopropyl)-guanosine in RNA (MNXM1090984; rheaG:14858)
- H2O (WATER; mnx:WATER), H2O, charge 0, SMILES [H]O[H]

The same reaction in each source database:
- Rhea 57288: an N(2)-(1-hydroxy-2-oxopropyl)-guanosine in RNA + H2O = a guanosine in RNA + lactate + H(+)
